A microbial biotransformation rule
Aerobic Likelihood: Unlikely
EAWAG-BBD Reaction(s):
- Benzylsuccinyl-CoA (CC(C)(COP(O)(=O)OP(O)(=O)OCC1OC(C(O)C1OP(O)(O)=O)n1cnc2c(N)ncnc12)C(O)C(=O)NCCC(=O)NCCSC(=O)C(CC([O-])=O)Cc1ccccc1) + FAD => E-Phenylitaconyl-CoA (CC(C)(COP(O)(=O)OP(O)(=O)OCC1OC(C(O)C1OP(O)(O)=O)n1cnc2c(N)ncnc12)C(O)C(=O)NCCC(=O)NCCSC(=O)C(\CC([O-])=O)=C\c1ccccc1) + FADH2; catalysed by benzylsuccinyl-CoA dehydrogenase (EC 1.3.8.3); reference: Beller HR, Spormann AM. J Bacteriol (1997) 179(3): 670-6.
- Naphthyl-2-methyl-succinyl-CoA (CC(C)(COP(O)(=O)OP(O)(=O)OCC1OC(C(O)C1OP(O)(O)=O)n1cnc2c(N)ncnc12)C(O)C(=O)NCCC(=O)NCCSC(=O)C(CC([O-])=O)Cc1ccc2ccccc2c1) => Naphthyl-2-methylene-succinyl-CoA (CC(C)(COP(O)(=O)OP(O)(=O)OCC1OC(C(O)C1OP(O)(O)=O)n1cnc2c(N)ncnc12)C(O)C(=O)NCCC(=O)NCCSC(=O)C(\CC([O-])=O)=C\c1ccc2ccccc2c1) + 2H+ + 2e-; catalysed by naphthyl-2-methyl-succinyl-CoA dehydrogenase (EC 1.3.99.-); reference: Safinowski M, Meckenstock RU. FEMS Microbiol Lett (2004) 240(1): 99-104.
Comments:
CoA ligation to the terminal carboxyl group occurs prior to double bond formation but is bypassed in this rule for simplification.
Enzymes whose known reactions match this rule in silico (enviLink): benzylsuccinyl-CoA dehydrogenase (EC 1.3.8.3);  (EC 1.3.99.-).

Rule bt0213: Benzylsuccinyl-CoA derivative -> E-Phenylitaconyl-CoA derivative.